MNXR166315: methylated-DNA--[protein]-cysteine S-methyltransferase

Reaction: L-cysteinyl-[protein] + a 6-O-methyl-2'-deoxyguanosine in DNA = S-methyl-L-cysteinyl-[protein] + a 2'-deoxyguanosine in DNA
Not balanced or not checked.
EC numbers: 2.1.1.63 (methylated-DNA--[protein]-cysteine S-methyltransferase)

The same reaction in each source database:
- Rhea 24000: a 6-O-methyl-2'-deoxyguanosine in DNA + L-cysteinyl-[protein] = S-methyl-L-cysteinyl-[protein] + a 2'-deoxyguanosine in DNA
